Calcium Signaling and the Response to Heat Shock in Crop Plants
Calcium Signaling and the Response to Heat Shock in Crop Plants. Xinmiao Kang, et al. Int J Mol Sci. 2024 Jan;25(1). PMC10778685, F2

Ca2+ signaling pathway under heat shock (HS) (By Figdraw)

Automatic matches of the figure's words to Homo sapiens gene names (unchecked): OAT, CALM1, CALM2, CALM3, KRIT1, CAMKMT, ADH5, PPEF1, MAPK1, MAPK3, MAPK11, MAPK12, MAPK13, MAPK14, MAPK8, MAPK9, MAPK10, HSP90B2P
